VAVs (Vavs guanine nucleotide exchange factor)
Signalling relations curated in SPIKE. Organism: Homo sapiens.

Family with members: VAV2, VAV3, VAV1
Member of: GEFs (family)